Candidate Homo sapiens genes, from OCR of the figure and alias matching: SDHB, CTSD, TAGLN2, TPO, AHNAK, CBX3, NPM1, MTDH
Candidate Mus musculus genes, from OCR of the figure and alias matching: Sdhb, Ctsd, Tagln2, Tpo, Ahnak, Cbx3, Npm1, Mtdh

Caption: Graph presents functional interactomes constructed with Ingenuity Pathway Analysis tool using lineage specific (B16-MDSCs vs DCs) differentially expressed proteins, which shows detailed interaction relationships between the input nodes (differentially expressed proteins between MDSCs and DCs), and regulatory kinases encircled in blue. This interactome links PI3K with cell cycle, protein synthesis and transport, survival and proliferation. Nodes in red, up-regulated proteins. Nodes in green, down-modulated proteins. In white, predicted protein nodes. A, activation; B, binding; C, causes/leads to; CC, chemical-chemical interaction; CP, chemical-protein interaction; E, expression; EC, enzyme catalysis; I, inhibition; L, proteolysis; LO, localization; M, biochemical modification; MB, group/complex; P, phosphorylation/dephosphorylation; PD Protein-DNA binding; PP Protein-Protein binding; PR Protein-RNA binding; RB Regulation of Binding; RE Reaction; RR RNA-RNA Binding; T Transcription; TR Translocation. Dash arrows, indirect interactions.
Paper: A core of kinase-regulated interactomes defines the neoplastic MDSC lineage. Maria Gato-Cañas, et al. Oncotarget. 2015 Sep 29;6(29):27160-27175. PMC4694980, F4
Pathway figure: Core of kinase-regulated interactomes defines the neoplastic MDSC lineage
